Reaction: Trichloroacetate <-> Dichloroacetate (SABIO-RK)
Pathways: Metabolism of xenobiotics by cytochrome P450
KEGG Reaction: R07123